Reaction catalysed:
- catechol + O2 = (2Z,4E)-2-hydroxy-6-oxohexa-2,4-dienoate + H(+)
Rhea reactions: catechol + O2 = (2Z,4E)-2-hydroxy-6-oxohexa-2,4-dienoate + H(+) (RHEA:17337)
Cofactors recorded on its proteins: Fe(2+) (9)
Pathways recorded on its proteins:
- Xenobiotic degradation; toluene degradation (3)
- Aromatic compound metabolism; benzoate degradation via hydroxylation (2)

Swiss-Prot proteins (9 in 7 organisms):
- Bacillus subtilis (strain 168): catE (P54721)
- Cupriavidus necator (Alcaligenes eutrophus) (Ralstonia eutropha): mcpII (P17296)
- Geobacillus stearothermophilus (Bacillus stearothermophilus): pheB (P31003)
- Pseudomonas aeruginosa: bztE (P27887)
- Pseudomonas putida (Arthrobacter siderocapsulatus): nahH (P08127), xylE (P06622), xylE (Q04285)
- Pseudomonas sp. (strain CF600): dmpB (P17262)
- Rhodococcus rhodochrous: catA (Q53034)

This is EC 1.13.11.2, catechol 2,3-dioxygenase.
Other names: 2,3-pyrocatechase; cato2ase; metapyrocatechase
Class: Oxidoreductases (EC 1.-.-.-) > Acting on single donors with incorporation of molecular oxygen (oxygenases). The oxygen incorporated need not be derived from O2 (EC 1.13.-.-) > With incorporation of two atoms of oxygen (EC 1.13.11.-)
Comments:
- The enzyme initiates the meta-cleavage pathway of catechol degradation.
- Formerly EC 1.13.1.2.
